One subsystem of iSBO_1134, a genome-scale metabolic model of Shigella boydii Sb227: 1 reaction and 1 gene.

1. 2-oxo-hept-3-ene-1,7-dioate hydratase, EC 4.2.1.-
   2-Oxohept-3-ene-1,7-dioate + H2O → 2,4-Dihydroxyhept-2-enedioate  (cytosol)
   Genes: hpaH [SBO_4408]
   KEGG R04132; MetaNetX MNXR143260

Subsystem: Tyrosine metabolism